MNXR121304: reaction in the MetaNetX namespace

Reaction: naphthalene-1,2,4,8-tetrol (MNXM162414) + O2 (MNXM735438) + H2O (WATER) = 2 H(+) (MNXM1) + pyruvate (MNXM23) + 2,3-dihydroxybenzoate (MNXM455)
Mass and charge balanced.
Compounds:
- naphthalene-1,2,4,8-tetrol (MNXM162414; chebi:133723), C10H8O4, charge 0, SMILES OC1=CC(O)=C(O)C2=C(O)C=CC=C12
- O2 (MNXM735438; chebi:15379), O2, charge 0, SMILES O=O
- H2O (WATER; mnx:WATER), H2O, charge 0, SMILES [H]O[H]
- H(+) (MNXM1; mnx:PROTON), H, charge 1, SMILES [H+]
- pyruvate (MNXM23; chebi:15361), C3H3O3, charge -1, SMILES CC(=O)C(=O)[O-]
- 2,3-dihydroxybenzoate (MNXM455; chebi:36654), C7H5O4, charge -1, SMILES O=C([O-])C1=C(O)C(O)=CC=C1

The same reaction in each source database:
- MetaCyc RXN-17965: 3,5-dihydroxy-1,4-naphthoquinol + dioxygen + H2O => 2,3-dihydroxybenzoate + pyruvate + 2 H+
- ModelSEED rxn48538: H2O + O2 + 3,5-dihydroxy-1,4-naphthoquinol = Pyruvate + 2 H+ + 2,3-Dihydroxybenzoate
